Complex: ESR1-NCOA5 complex
Species: Homo sapiens
Database: CORUM
Description: Formation of the ESR1-NCOA5 complex is greatly enhanced in the presence of ligand (E2). Ligand-dependent enhancement of the ESR1-NCOA5 interaction is inhibited by the partial antagonists 4-hydroxytamoxifen and raloxifene.
Synonyms: ESR1-CIA complex
Functions: nucleus; response to estradiol; cellular response to hormone stimulus; positive regulation of DNA-templated transcription
Drugs: Using luciferase reporter gene experiments in COS-1 cells, it was shown that estradiol (E2) increases the activity of the ESR1-NCOA5 complex (PMID: 11113208). The partial antagonists 4-hydroxytamoxifen and raloxifene inhibit the ESR1-NCOA5 interaction.
Cell line: in vitro
Purification: gst pull down
Reference: PMID 11113208

Subunits (2):
- ESR1 (estrogen receptor 1): Estrogen receptor
- NCOA5 (nuclear receptor coactivator 5): Nuclear receptor coactivator 5
